Curated chemical-gene interactions, Comparative Toxicogenomics Database
Organism: Cavia porcellus

Effects on cell and tissue processes:
- the compound inhibits the reaction [Serotonin results in increased negative regulation of colon smooth muscle contraction], in Colon (PMID 7556392)

Compound: mesulergine (MeSH C031649)
